Pathway figure: Schematics of FA synthesis precursors and their respective products in L
Paper: Fatty Acids Regulate Stress Resistance and Virulence Factor Production for Listeria monocytogenes. Yvonne Sun, et al. J Bacteriol. 2012 Oct;194(19):5274-5284. PMC3457240, F1

Caption: Schematics of FA synthesis precursors and their respective products in L. monocytogenes. Branched-chain amino acids—leucine, isoleucine, and valine (not shown)—are used as precursors in a BKD-dependent pathway for the synthesis of odd-number iso-BCFA, anteiso-BCFA, and even-number iso-BCFA (not shown), respectively. Alternatively, the carboxylic acids 2-methylbutyric acid (2MB) and butyrate can also be used as precursors in a BKD-independent pathway for the synthesis of anteiso-BCFA and straight-chain FAs, respectively. BKD, branched-chain α-keto acid dehydrogenase.
